S-adenosyl-L-methionine biosynthesis in Legionella jeonii

Class: Amino-acid biosynthesis

Sub-pathway: S-adenosyl-L-methionine from L-methionine
Step 1 of 1: S-adenosylmethionine synthase, gene metK, UniProt Q7WYG5, EC 2.5.1.6
  L-methionine + ATP + H2O = S-adenosyl-L-methionine + phosphate + diphosphate [RHEA:21080]
  Cofactors: Mg(2+), K(+)
  Location: Cytoplasm
  Evidence for the pathway: by sequence model
